Pathway figure: Regulatory system of ERK1/2 signaling
Paper: Mechanisms shaping the role of ERK1/2 in cellular senescence. Junrong Zou, et al. Mol Med Rep. 2019 Feb;19(2):759-770. PMC6323238, Figure 1
Possible Homo sapiens genes, matched automatically to the figure's text: EGFR, SHE, DUSP6, DUSP7, DUSP9, DUSP2, DUSP4, FOS, KSR1, KSR2, DUSP5, MYC

Caption: Regulatory system of ERK1/2 signaling. ERK1/2 has a number of substrates, including the MAPK cascade kinases. ERK1/2 may phosphorylate these proteins at numerous sites, which disrupts their normal binding to downstream substrates. Furthermore, ERK1/2 engages in crosstalk with the AKT signaling pathway, p53, DUSPs and Sprys, all of which form a massive regulatory network to tightly regulate ERK1/2 signaling. ERK, extracellular signal-regulated protein kinase; MAPK, mitogen-activated protein kinase; AKT, protein kinase B; DUSPs, dual-specificity phosphatases; Sprys, Sprouty proteins.
